Protein: MUS81 (MUS81 structure-specific endonuclease subunit)
Species: Homo sapiens
Database: PhosphoSitePlus regulatory sites
Protein type: Deoxyribonuclease; EC 3.1.22.-; Nucleolus
UniProt: Q96NY9

Modified sites with a known effect (3):
- K10 sumoylation: APVRLGRkRPLPACP | process: cell cycle regulation; DNA repair, induced | note: regulates genomic stability and chromosome alignment | PMID 28318385
- S87 phosphorylation: RLQRHRTsGGDHAPD | function: molecular association, regulation | process: cell cycle regulation; DNA repair, altered | protein binding: SLX4 (induced) | PMID 29850896; 31114910; 37254810
- K524 sumoylation: ETLLSTIkCGRLQRN | process: cell cycle regulation; DNA repair, induced | note: regulates genomic stability and chromosome alignment | PMID 28318385
